Organism: Homo sapiens
Source: DisGeNet, disease

Members (3):
GP1BA, GP1BB, GP9

Category: Bernard-Soulier Syndrome, Type C